Causal activity model. Organism: Mus musculus.

1. primary miRNA binding, enabled by Myhas [PMID 28281528]
   input: Mir125b-1 [PMID 28281528]; Mir125b-2 [PMID 28281528]

2. activity of Myhas [PMID 28281528]
   part of: response to muscle activity [PMID 28281528]

3. activity of Myhas [PMID 28281528]
   part of: skeletal muscle fiber development [PMID 28281528]

4. activity of Myhas [PMID 28281528]
   part of: striated muscle cell differentiation [PMID 28281528]

5. activity of Myhas [PMID 28281528]
   part of: skeletal muscle tissue development [PMID 28281528]

6. activity of Myhas [PMID 28281528]
   part of: gene expression (input Mir125b-1; input Mir125b-2) [PMID 28281528]

7. activity of Myhas [PMID 28281528]
   part of: gene expression (input Mir125b-1; input Mir125b-2) [PMID 28281528]

8. activity of Mir125b-1 [PMID 28281528]
   part of: miRNA-mediated post-transcriptional gene silencing (input Myhas) [PMID 28281528]

9. activity of Mir125b-2 [PMID 28281528]
   part of: miRNA-mediated post-transcriptional gene silencing (input Myhas) [PMID 28281528]

10. RNA binding, enabled by Mir125b-2 [PMID 28281528]
   input: Myhas [PMID 28281528]

11. activity of Myhas [PMID 28281528]
   is causally upstream of or within, positive effect (+) step 12 (gene expression) [PMID 28281528]

12. gene expression
   input: Igf2 [PMID 28281528]

13. activity of Myhas [PMID 28281528]
   is causally upstream of or within, positive effect (+) step 14 (gene expression) [PMID 28281528]

14. gene expression
   input: Igf2 [PMID 28281528]

15. RNA binding, enabled by Mir125b-1 [PMID 28281528]
   input: Myhas [PMID 28281528]
Other statements:
- Myhas (active in nucleus) [PMID 28281528]
- Myhas (located in cytoplasm) [PMID 28281528]

Gene products: Igf2, Mir125b-1, Mir125b-2, Myhas

Model: Myhas PMID:28281528